MNXR198448: reaction in the MetaNetX namespace

Reaction: sinalbin (MNXM1112426) + H2O (WATER) = D-glucose (MNXM1364061) + (E)-2-(4-hydroxyphenyl)-N-(sulfonatooxy)ethenimidothioate (MNXM1372352) + H(+) (MNXM1)
Mass and charge balanced.
Compounds:
- sinalbin (MNXM1112426; metacycM:CPD-20049), C14H18NO10S2, charge -1, SMILES O=S(=O)([O-])O/N=C(/CC1=CC=C(O)C=C1)S[C@@H]1O[C@H](CO)[C@@H](O)[C@H](O)[C@H]1O
- H2O (WATER; mnx:WATER), H2O, charge 0, SMILES [H]O[H]
- D-glucose (MNXM1364061; chebi:4167), C6H12O6, charge 0, SMILES OC[C@H]1OC(O)[C@H](O)[C@@H](O)[C@@H]1O
- (E)-2-(4-hydroxyphenyl)-N-(sulfonatooxy)ethenimidothioate (MNXM1372352; seedM:cpd31406), C8H7NO5S2, charge -2, SMILES O=S(=O)([O-])O[N-]C(=S)CC1=CC=C(O)C=C1
- H(+) (MNXM1; mnx:PROTON), H, charge 1, SMILES [H+]

The same reaction in each source database:
- ModelSEED rxn44263: H2O + sinalbin = D-Glucose + H+ + (E)-2-(4-hydroxyphenyl)-N-(sulfonatooxy)ethenimidothioate
